NR1H2, nuclear receptor subfamily 1, group H, member 2 (Homo sapiens)

Lipid-related gene in the LIPID MAPS Proteome Database (LMP000760). Gene ID 7376. UniProt P55055.

Synonyms: LXR-b; LXRB; NER; NER-I; RIP15; UNR
Map Location: 19q13.3
Summary: The liver X receptors, LXRA (NR1H3; MIM 602423) and LXRB, form a subfamily of the nuclear receptor superfamily and are key regulators of macrophage function, controlling transcriptional programs involved in lipid homeostasis and inflammation. The inducible LXRA is highly expressed in liver, adrenal gland, intestine, adipose tissue, macrophages, lung, and kidney, whereas LXRB is ubiquitously expressed. Ligand-activated LXRs form obligate heterodimers with retinoid X receptors (RXRs; see MIM 180245) and regulate expression of target genes containing LXR response elements (summary by Korf et al., 2009 [PubMed 19436111]).[supplied by OMIM, Jan 2010]
Function: Nuclear receptor. Binds preferentially to double- stranded oligonucleotide direct repeats having the consensus half- site sequence 5'-AGGTCA-3' and 4-nt spacing (DR-4). Regulates cholesterol uptake through MYLIP-dependent ubiquitination of LDLR, VLDLR and LRP8; DLDLR and LRP8. Interplays functionally with RORA for the regulation of genes involved in liver metabolism (By similarity).
Similarity: Belongs to the nuclear hormone receptor family. NR1 subfamily.
Similarity: Contains 1 nuclear receptor DNA-binding domain.
Subcellular Location: Nucleus {ECO
Subunit: Forms a heterodimer with RXR.
Tissue Specificity: Ubiquitous.
Reactome pathways: Generic Transcription Pathway; Nuclear Receptor transcription pathway
GO function: apolipoprotein A-I receptor binding (IPI); ATPase binding (IPI); DNA binding (TAS); ligand-activated sequence-specific DNA binding RNA polymerase II transcription factor activity (TAS); RNA polymerase II core promoter proximal region sequence-specific DNA binding (IDA); RNA polymerase II core promoter proximal region sequence-specific DNA binding transcription factor activity involved in positive regulation of transcription (IDA); sequence-specific transcription regulatory region DNA binding RNA polymerase II transcription factor recruiting transcription factor activity (IEA); steroid hormone receptor activity (IEA); zinc ion binding (IEA)
GO process: cellular lipid metabolic process (IEA); gene expression (TAS); negative regulation of cholesterol storage (IMP); negative regulation of interferon-gamma-mediated signaling pathway (NAS); negative regulation of lipid transport (IMP); negative regulation of macrophage derived foam cell differentiation (IC); negative regulation of pinocytosis (IMP); negative regulation of transcription, DNA-templated (IDA); positive regulation of cellular protein metabolic process (IMP); positive regulation of cholesterol efflux (IMP); positive regulation of cholesterol transport (IDA); positive regulation of fatty acid biosynthetic process (IMP); positive regulation of lipoprotein lipase activity (IMP); positive regulation of transcription from RNA polymerase II promoter (IDA); positive regulation of triglyceride biosynthetic process (IMP); regulation of cholesterol homeostasis (ISS); retinoic acid receptor signaling pathway (IEA); transcription initiation from RNA polymerase II promoter (TAS)
GO component: cytoplasm (IDA); nucleoplasm (TAS); nucleus (IDA)
Domains: Liver X receptor; Nuclear hormone receptor, ligand-binding; Nuclear hormone receptor, ligand-binding, core; Steroid hormone receptor; Zinc finger, NHR/GATA-type; Zinc finger, nuclear hormone receptor-type